Candidate Homo sapiens genes, from OCR of the figure and alias matching: PDCD4, GTF2H1, SQSTM1, KHDRBS1, NUP62, DCTN4, KEAP1, GABPA, NFE2L2

Caption: Schematic diagram of the mechanisms of PDCD4 induced cell death through suppression of p62/Nrf2 signaling in NSCLC cells. In this diagram, PDCD4 activates Keap1 by directly binding to PDCD4, leading to p62 and Nrf2 inhibition; Inhibition of p62/Nrf2 pathway promotes cell death in NSCLC cells.
Paper: PDCD4 inhibits lung tumorigenesis by the suppressing p62-Nrf2 signaling pathway and upregulating Keap1 expression. Soon-Kyung Hwang, et al. Am J Cancer Res. 2020;10(2):424-439. PMC7061761, F7
Pathway figure: Mechanisms of PDCD4 induced cell death through suppression of p62/Nrf2 signaling in NSCLC cells
